Organism: Homo sapiens
Source: UniProt tissue, tissue

Members (3):
- ADM2, CIMIP1, TESK1

Category: Renal tubular cells